Organism: Homo sapiens
Source: HPA subcellular, additional location

Members (2):
1. NUF2, SGO1

Category: Cytosol;Kinetochore